The hexosamine biosynthetic pathway (HBP) in the heart
Glucose Metabolism in Cardiac Hypertrophy and Heart Failure. Diem H. Tran, et al. J Am Heart Assoc. 2019 Jun 18;8(12):e012673. PMC6645632, F5

The hexosamine biosynthetic pathway (HBP) in the heart. The rate‐limiting enzyme of the HBP, GFAT, converts fructose 6‐P and glutamine to glucosamine 6‐phosphate, which is used to generate the final product, UDP‐GlcNAc. UDP‐GlcNAc is a substrate for various biosynthetic pathways, including glycan synthesis, glycerolipid production, etc. UDP‐GlcNAc is also used for a prominent posttranslational protein modification on Ser/Thr sites by O‐GlcNAc transferase (OGT), which is counteracted by O‐GlcNAcase (OGA) to catalyze the removal of O‐GlcNAc. GFAT indicates glutamine:fructose 6‐phosphate amidotransferase; GLUT, glucose transporter; HK, hexokinase; UDP‐GlcNAc, uridine diphosphate N‐acetylglucosamine.

Candidate Homo sapiens genes, from OCR of the figure and alias matching: OGT, OGA, GPI
